CadR-PbrR regulon
Polaromonas naphthalenivorans CJ2, RegPrecise 3

Biological process: Lead resistance; Cadmium resistance
Effector: Lead ion, (Pb2+); Cadmium, ion (Cd2+)
Regulator family: MerR
Regulator locus tag: Pnap_4002
Regulog: CadR-PbrR - Comamonadaceae
Regulator type: Transcription factor
Regulation mode: activator
Size: 1 genes in 1 operons
Method: comparative genomics reconstruction; positions are relative to the first gene's start codon

Regulated operons:
- cadA. Site: ACCTTCAAGTGGGTTCAGGGT at -50 (score 4.9). Genes: cadA (Pnap_4001): Lead, cadmium, zinc and mercury transporting ATPase (EC 3.6.3.3).
